Pathway figure: Alginate-based biomaterials in orthopedics: What are the prospects for bacterial alginate?
Paper: Alginate-based biomaterials in orthopedics: What are the prospects for bacterial alginate?. Andrei A Dudun, et al. World J Orthop. 2025 Oct 18;16(10). PMC12576728, F3

Caption: The metabolic pathway of alginate biosynthesis
